MLL3/4-COMPASS
Signalling relations curated in SPIKE. Organism: Homo sapiens.
H3K4 methylase

Complex with members: KMT2C, KMT2B, NCOA6, WDR5, RBBP5, DPY30, ASH2L, KDM6A, PAXIP1
Downstream: MLL3/4-COMPASS activates (+) H3 by methylation, acting on H3C7 [Simon 2009, PMID 19738629]
Downstream: MLL3/4-COMPASS activates (+) the regulation of H3K4-met by H3K4-unmet by methylation, acting on H3K4-unmet [Eissenberg 2010, PMID 19703438]